EC 2.6.1.121: 8-amino-7-oxononanoate carboxylating dehydrogenase (BRENDA)
MetaCyc pathways: biotin biosynthesis from 8-amino-7-oxononanoate III

Sakaki, K.; Ohishi, K.; Shimizu, T.; Kobayashi, I.; Mori, N.; Matsuda, K.; Tomita, T.; Watanabe, H.; Tanaka, K.; Kuzuyama, T.; Nishiyama, M. A suicide enzyme catalyzes multiple reactions for biotin biosynthesis in cyanobacteria (2020), Nat. Chem. Biol., 16, 415-422 .
Organisms: Synechocystis sp.
Protein: bioU (Q55650) (PCC 6803)
Natural substrates and products: (8S)-8-amino-7-oxononanoate + [protein]-L-lysine + CO2 -> (7R,8S)-8-amino-7-(carboxyamino)nonanoate + [protein]-(S)-2-amino-6-oxohexanoate; (8S)-8-amino-7-oxononanoate + [protein]-L-lysine + NAD(P)H + H+ -> [protein]-N6-[(2S,3R)-2-amino-8-carboxyoctan-3-yl]-L-lysine + H2O + NAD(P)+; [protein]-N6-[(2S,3R)-2-amino-8-carboxyoctan-3-yl]-L-lysine + CO2 + H2O + NAD(P)+ -> (7R,8S)-8-amino-7-(carboxyamino)nonanoate + [protein]-(S)-2-amino-6-oxohexanoate + NAD(P)H + H+
Cofactors: NADH; NADPH
Function: physiological function (enzyme is involved in biotin biosynthesis. BioU catalyzes three reactions: formation of covalent linkage with 8-amino-7-oxononanoate to yield a BioU-7,8-diaminononanoate conjugate at the epsilon-amino group of Lys124 of BioU using NAD(P)H, carboxylation of the conjugate to form BioU-7,8-diaminononanoate-carbamic acid, and release of 7,8-diaminononanoate-carbamic acid using NAD(P)+. In this biosynthetic pathway, BioU is a suicide enzyme that loses the Lys124 amino group after a single round of reaction)
Variants: D235N (residues His233 and Asp235 are responsible for carboxylation of the N7 atom of the BioU conjugate with 8-amino-7-oxononanoate); H233A (residues His233 and Asp235 are responsible for carboxylation of the N7 atom of the BioU conjugate with 8-amino-7-oxononanoate); K124A (mutant is not able to form a covalent linkage with 8-amino-7-oxononanoate); K124R (mutant is not able to form a covalent linkage with 8-amino-7-oxononanoate)
Subunits: x * 37805, mass spectrometry
pH optimum: 8 (assay at)
Temperature optimum: 30 °C (assay at)
Crystal structure: structures of BioU in the resting state, the BioU-conjugate with 8-amino-7-oxononanoate and K124A mutant complexed with NAD+, by molecular replacement
Names used: (S)-8-amino-7-oxononanoate synthase; bioU